# barrierpepsin
KEGG ortholog K01383
Symbol: BAR1
EC: 3.4.23.35

Pathways
MAPK signaling pathway - yeast (map04011)

Functional classification
KEGG Orthology (KO) > Brite Hierarchies > Protein families: metabolism > Peptidases and inhibitors
Enzymes > 3. Hydrolases > 3.4  Acting on peptide bonds (peptidases) > 3.4.23  Aspartic endopeptidases > 3.4.23.35  barrierpepsin
Peptidases and inhibitors > Aspartic peptidases > Family A1: pepsin family

Genes in model organisms
Saccharomyces cerevisiae (budding yeast): BAR1

References
MacKay VL et al. The Saccharomyces cerevisiae BAR1 gene encodes an exported protein with homology to pepsin. Proc Natl Acad Sci U S A 85:55-9 (1988) PMID:3124102
